Relations of Homo sapiens AIMP1 in Comparative Toxicogenomics Database, through Pathway Commons
This database curates links between chemicals and genes. Its gene-to-gene pairs are inferred by rule, often only because both genes are linked to the same chemical, so the cited papers may not show a direct effect.

AIMP1 has its expression controlled by NOG [PMID 27188386]; TNF.
AIMP1 is affected by (-)-epigallocatechin 3-gallate [PMID 16084531]; 4,4'-sulfonyldiphenol [PMID 31945527]; CGP 52608 [PMID 28238834]; Delta(9)-tetrahydrocannabinol [PMID 32272438]; Gold [PMID 25523186]; N-acetyl-L-cysteine [PMID 16084531]; Selenium [PMID 19244175]; Vitamin E [PMID 19244175]; aflatoxin B1 [PMID 21641981]; aflatoxin M1 [PMID 30928695]; all-trans-retinoic acid [PMID 15059897]; benzo[a]pyrene [PMID 26314263, 27901495]; bisphenol A [PMID 21786754, 30903817, 31675489, 34186270, 37567409]; cannabidiol [PMID 31250491]; cannabinoid [PMID 31250491]; carbamazepine [PMID 25979313]; clozapine [PMID 34122009]; cobalt dichloride [PMID 26314263]; dicrotophos [PMID 28302478]; disodium selenite [PMID 18175754]; dorsomorphin [PMID 27188386]; doxorubicin [PMID 29803840]; hydrogen peroxide [PMID 20044591]; ivermectin [PMID 32959892]; mifepristone [PMID 17584828].
AIMP1 is affected by nickel dichloride [PMID 17312168]; ochratoxin A [PMID 26314263]; ozone [PMID 35430440]; piroxicam [PMID 21858171]; quercetin [PMID 35688186]; raloxifene hydrochloride [PMID 12154049]; sodium arsenite [PMID 30528433]; valproic acid [PMID 23179753, 24935251, 25192806, 25979313, 26272509, 27188386]; vorinostat [PMID 27188386].
AIMP1 is in a complex with RORA.